VAC14, Vac14p (Saccharomyces cerevisiae S288c)
==============================================

Lipid-related gene in the LIPID MAPS Proteome Database (LMP007267). Gene ID 851102. UniProt Q06708.

Synonyms: -
Function: The PI(3,5)P2 regulatory complex regulates both the synthesis and turnover of phosphatidylinositol 3,5-bisphosphate (PtdIns(3,5)P2). Regulates the synthesis of PtdIns(3,5)P2 by positive activation of FAB1 and by controlling FIG4 localization. Required for FIG4-mediated turnover of PtdIns(3,5)P2 after hyperosmotic shock. Essential for the control of trafficking of some proteins to the vacuole lumen via the multivesicular body (MVB), and for maintenance of vacuole size and acidity. {ECO:0000269 PubMed:11889142, ECO:0000269 PubMed:12062051, ECO:0000269 PubMed:14528018, ECO:0000269 PubMed:16492811, ECO:0000269 PubMed:19037259}.
Similarity: Belongs to the VAC14 family
Similarity: Belongs to the VAC14 family. {ECO:0000305}.
Similarity: Contains 5 HEAT repeats. {ECO:0000255 PROSITE- ProRule:PRU00103}.
Subcellular Location: Vacuole membrane {ECO:0000269 PubMed:11889142, ECO:0000269 PubMed:14528018, ECO:0000269 PubMed:14562095, ECO:0000269 PubMed:18653468, ECO:0000269 PubMed:19037259}; Peripheral membrane protein {ECO:0000269 PubMed:11889142, ECO:0000269 PubMed:14528018, ECO:0000269 PubMed:14562095, ECO:0000269 PubMed:18653468, ECO:0000269 PubMed:19037259}. Note=Limiting membrane of the vacuole. Localization requires FAB1 and FIG4.
Subunit: Component of the PI(3,5)P2 regulatory complex, composed of ATG18, FIG4, FAB1, VAC14 and VAC7. VAC14 nucleates the assembly of the complex and serves as a scaffold
Subunit: Component of the PI(3,5)P2 regulatory complex, composed of ATG18, FIG4, FAB1, VAC14 and VAC7. VAC14 nucleates the assembly of the complex and serves as a scaffold. {ECO:0000269 PubMed:18653468, ECO:0000269 PubMed:19037259}.
Reactome pathways: Metabolism; Metabolism of lipids and lipoproteins; Phospholipid metabolism; PI Metabolism; Synthesis of PIPs at the early endosome membrane; Synthesis of PIPs at the Golgi membrane; Synthesis of PIPs at the late endosome membrane
GO function: identical protein binding (IPI); protein binding, bridging (IDA)
GO process: phosphatidylinositol biosynthetic process (IMP); positive regulation of kinase activity (IMP); protein transport (IEA); regulation of lipid kinase activity (IEA)
GO component: extrinsic component of vacuolar membrane (IDA); fungal-type vacuole membrane (IDA); PAS complex (IDA)
Domains: Armadillo-like helical; Armadillo-type fold; HEAT; HEAT, type 2; Vacuolar protein 14 C-terminal Fig4-binding domain; Vacuole morphology and inheritance protein 14